Organism: Saccharomyces cerevisiae S288C
Source: Gene Ontology annotations (SGD)

Activated targets (1):
- SSA1 (S000000004), Hsp70 family ATPase SSA1: target of ATPase activator activity, direct assay, PMID 17242366

Protein: JJJ1
Regulator gene: S000005171, Jjj1p
